MAP2K6 is ubiquitinated and degraded by the SCF(FBXO31) complex following DNA damage (Human).
Organism: Homo sapiens
Type: Gene Ontology causal activity model
Gene products: FBXO31, MAP2K6, MAP3K7, MAPK11, MAPK14, RBX1

Activities:
1. MAP kinase kinase kinase activity, enabled by MAP3K7 [PMID 11460167]
   input: MAP2K6 [PMID 11460167]
   occurs in: cytosol [PMID 12242293]
   part of: p38MAPK cascade (part of signal transduction in response to DNA damage) [PMID 11460167]
   removes input for (-) step 2 (FBXO31 ubiquitin-like ligase-substrate adaptor activity) [PMID 11460167]
2. ubiquitin-like ligase-substrate adaptor activity, enabled by FBXO31 [PMID 24936062]
   input: MAP2K6 [PMID 24936062]
   part of: SCF-dependent proteasomal ubiquitin-dependent protein catabolic process (part of signal transduction in response to DNA damage) [PMID 24936062]
   directly positively regulates (+) step 3 (RBX1 ubiquitin protein ligase activity) [PMID 24936062]
3. ubiquitin protein ligase activity, enabled by RBX1 [PMID 24936062]
   input: MAP2K6 [PMID 24936062]
   part of: SCF-dependent proteasomal ubiquitin-dependent protein catabolic process (part of signal transduction in response to DNA damage) [PMID 24936062]
   directly negatively regulates (-) step 4 (MAP2K6 MAP kinase kinase activity) [PMID 24936062]
4. MAP kinase kinase activity, enabled by MAP2K6 [PMID 11460167]
   input: MAPK11 [PMID 8663524]; MAPK14 [PMID 11010976]
   occurs in: cytosol [PMID 9768359]
   part of: p38MAPK cascade [PMID 11460167]
   directly positively regulates (+) step 6 (MAPK11 MAP kinase activity) [PMID 11460167]; step 5 (MAPK14 MAP kinase activity) [PMID 11460167]
5. MAP kinase activity, enabled by MAPK14 [PMID 10330143, PMID 20932473, PMID 7997261]
   occurs in: cytosol [PMID 7535770]
   part of: p38MAPK cascade [PMID 10330143]
6. MAP kinase activity, enabled by MAPK11 [PMID 10330143, PMID 8663524]
   occurs in: cytosol
   part of: p38MAPK cascade [PMID 10330143]